Organism: Homo sapiens
Source: NetPath pathway

Members (69):
ACAN, AKT1, ATF2, CHUK, DOK1, ECSIT, EIF2AK3, EIF2S1, ELP1, FBXW5, GSK3B, HSPB2, IKBKB, IKBKG, IL1A, IL1B, IL1R1, IL1R2, IL1RAP, IL1RN, IRAK1, IRAK2, IRAK3, IRAK4, IRS1, JUN, MAP2K1, MAP2K2, MAP2K3, MAP2K4, MAP2K6, MAP2K7, MAP3K14, MAP3K2, MAP3K3, MAP3K7, MAPK1, MAPK14, MAPK3, MAPK8, MAPK9, MYD88, NFKB1, NFKBIA, NFKBIB, PELI1, PELI2, PIK3R1, PIK3R2, PLA2G4A
PLCG1, PPP6C, PRKCZ, PTPN11, RB1, REL, RELA, S100B, SIRPA, SOD1, SQSTM1, STAT3, TAB1, TAB2, TAB3, TOLLIP, TRAF6, UBE2N, UBE2V1

Category: Interleukin-1 (IL-1)